A compound

Properties:
Formula: C14H22O2
Exact mass: 222.1620
Mol weight: 222.32

The compound described above: Kobusone
KEGG compound C16983

Cross-references:
PubChem: 96023469
ChEBI: 80842
KNApSAcK: C00012492
J-GLOBAL: J681.433F
